# gluconate kinase (Thermosensitive gluconokinase, idnK, UniProt P39208)

Organism: Escherichia coli K-12
EC: 2.7.1.12

## Function
Involved in shikimate kinase activity. ATP + D-gluconate = ADP + 6-phospho-D- gluconate.

## Reactions catalysed
Gluconic acid + Adenosine triphosphate => Adenosine diphosphate + Hydrogen Ion + gluconate 6-phosphate